Fam129b: innate immunity interactions
Curated in InnateDB. Organism: Mus musculus.

Eed interacts with Fam129b (physical association). coimmunoprecipitation, stem cell, embryo, PMID 24457600; affinity chromatography technology, PMID 24457600